A KEGG ortholog group

## Functional classification
  KEGG Orthology (KO) > Not Included in Pathway or Brite > Unclassified: metabolism > Enzymes with EC numbers
  Enzymes > 1. Oxidoreductases > 1.11  Acting on a peroxide as acceptor > 1.11.1  Peroxidases > 1.11.1.17  this ortholog

This ortholog is glutathione amide-dependent peroxidase.
KEGG ortholog K23075
Symbol: garA
EC: 1.11.1.17

## Cross-references
  COG: COG0678 COG0695

## References
  Vergauwen B et al. Characterization of glutathione amide reductase from Chromatium gracile. Identification of a novel thiol peroxidase (Prx/Grx) fueled by glutathione amide  redox cycling. J Biol Chem 276:20890-7 (2001) doi:10.1074/jbc.M102026200
